A KEGG ortholog group

Functional classification:
KEGG Orthology (KO) > Brite Hierarchies > Protein families: metabolism > Glycosyltransferases
Glycosyltransferases > Others > Other glycosyltransferases

This ortholog is UDP-glucose:tetrahydrobiopterin glucosyltransferase.
KEGG ortholog K03867
Symbol: BGLUT
EC: 2.4.1.-

Genes in model organisms:
Synechocystis sp. PCC 6803: slr1166

Cross-references:
COG: COG0438
CAZy: GT4

References:
Chung HJ et al. Purification and characterization of UDP-glucose:tetrahydrobiopterin glucosyltransferase from Synechococcus sp. PCC 7942. Biochim Biophys Acta 1524:183-8 (2000) PMID:11113566 [Synechococcus_PCC7942]
